Organism: Methanospirillum hungatei JF-1 (strain ATCC 27890 / DSM 864 / NBRC 100397 / JF-1)

Sub-pathway: N(2)-acetyl-L-ornithine from L-glutamate
Step 2 of 4: Acetylglutamate kinase, gene argB (Mhun_3230), UniProt Q2FTZ8, EC 2.7.2.8
  N-acetyl-L-glutamate + ATP = N-acetyl-L-glutamyl 5-phosphate + ADP [RHEA:14629]
  Location: Cytoplasm
  Evidence for the pathway: by sequence model

Sub-pathway: carbamoyl phosphate from bicarbonate
Step 1 of 1: Carbamoyl phosphate synthase large chain, gene carB (Mhun_0115), UniProt Q2FLD9, EC 6.3.4.16, 6.3.5.5
  hydrogencarbonate + L-glutamine + 2 ATP + H2O = carbamoyl phosphate + L-glutamate + 2 ADP + phosphate + 2 H(+) [RHEA:18633]
  hydrogencarbonate + NH4(+) + 2 ATP = carbamoyl phosphate + 2 ADP + phosphate + 2 H(+) [RHEA:18029]
  Cofactors: Mg(2+), Mn(2+)
  Function: Large subunit of the glutamine-dependent carbamoyl phosphate synthetase (CPSase). CPSase catalyzes the formation of carbamoyl phosphate from the ammonia moiety of glutamine, carbonate, and phosphate donated by ATP, constituting the first step of 2 biosynthetic pathways, one leading to arginine and/or urea and the other to pyrimidine nucleotides. The large subunit (synthetase) binds the substrates ammonia (free or transferred from glutamine from the small subunit), hydrogencarbonate and ATP and carries out an ATP-coupled ligase reaction, activating hydrogencarbonate by forming carboxy phosphate which reacts with ammonia to form carbamoyl phosphate.
  Evidence for the pathway: by sequence model

Sub-pathway: L-arginine from L-ornithine and carbamoyl phosphate
Step 1 of 3: Ornithine carbamoyltransferase, gene argF (Mhun_1113), UniProt Q2FPP7, EC 2.1.3.3
  carbamoyl phosphate + L-ornithine = L-citrulline + phosphate + H(+) [RHEA:19513]
  Location: Cytoplasm
  Evidence for the pathway: by sequence model
Step 2 of 3: Argininosuccinate synthase, gene argG (Mhun_0116), UniProt Q2FLD8, EC 6.3.4.5
  L-citrulline + L-aspartate + ATP = 2-(N(omega)-L-arginino)succinate + AMP + diphosphate + H(+) [RHEA:10932]
  Location: Cytoplasm
  Evidence for the pathway: by sequence model
Step 3 of 3: Argininosuccinate lyase, gene argH (Mhun_0084), UniProt Q2FR16, EC 4.3.2.1
  2-(N(omega)-L-arginino)succinate = fumarate + L-arginine [RHEA:24020]
  Location: Cytoplasm
  Evidence for the pathway: by sequence model

Pathway: L-arginine biosynthesis (amino-acid biosynthesis) in Methanospirillum hungatei JF-1 (strain ATCC 27890 / DSM 864 / NBRC 100397 / JF-1).
